N-hexadecanoyl-1,2-diacyl-sn-glycero-3-phosphoethanolamine (cpd40960) in ModelSEED biochemistry

formula C23H41NO9PR2, charge -1; SMILES *C(=O)OC[C@H](COP(=O)([O-])OCCNC(=O)CCCCCCCCCCCCCCC)OC(*)=O

Synonyms: N-hexadecanoylphosphatidylethanolamine(1-); N-palmitoylphosphatidylethanolamine(1-); an N-palmitoyl-phosphatidylethanolamine

MetaCyc N-Palmitoyl-PE; ChEBI 78085

Formed in:
- L-1-PHOSPHATIDYL-ETHANOLAMINE + CPD-17523 <=> H+ + 2-Acylglycero-Phosphocholines + N-hexadecanoyl-1,2-diacyl-sn-glycero-3-phosphoethanolamine (rxn57392)
Consumed in:
- H2O + N-hexadecanoyl-1,2-diacyl-sn-glycero-3-phosphoethanolamine <=> H+ + Palmidrol + a 1,2-diacyl-sn-glycero-3-phosphate (rxn54117)
- H2O + N-hexadecanoyl-1,2-diacyl-sn-glycero-3-phosphoethanolamine <=> H+ + Palmidrol + L-PHOSPHATIDATE (rxn60324)